Ggps1 (MGI:MGI:1341724)
Organism: Mus musculus
Type: Gene Ontology causal activity model

Annotated activities:
- Ggps1 has (2E,6E)-farnesyl diphosphate synthase activity [PMID 10688662]
- Ggps1 has geranylgeranyl diphosphate synthase activity; occurs in cytosol [PMID 10101267, PMID 10688662]